ITGA11-ITGB1 complex

Organism: Homo sapiens

Subunits:
Integrin alpha-11 (ITGA11, UniProt Q9UKX5). Integrin alpha-11/beta-1 is a receptor for collagen.
Integrin beta-1 (ITGB1, UniProt P05556)